Pathway figure: Possible mechanism by which ADRB2 methylation mediates the progression of AIS
Paper: Curcumin reduces neuroinflammation and oxidative stress in a stroke model by epigenetically regulating ADRB2 methylation through JAK2/STAT3 and Nrf2/HO-1 pathways. Liangzhe Wei, et al. J Neuroinflammation. 2026;23(NA). PMC13041036, F11
Text mining of the figure suggests these Homo sapiens genes: ADRB2, JAK2, STAT3, DNMT1

Caption: Possible mechanism by which ADRB2 methylation mediates the progression of AIS. Smoking and dyslipidemia damage intracranial blood vessels, leading to vascular stenosis and promoting the occurrence of AIS. AIS induces the expression of DNMT1, resulting in hypermethylation of the ADRB2 gene, which leads to decreased protein expression of ADRB2. The inhibitory effect of ADRB2 on JAK2 is weakened, thereby activating STAT3 and promoting the expression of inflammatory cytokines IL-6, IL-1β, and TNF-α. On the other hand, the expression of Nrf2 and HO-1 decreases, while the expression levels of oxidative stress markers 4-HNE, MDA, and ROS increase, and the levels of antioxidant factors SOD and GSH decrease, leading to oxidative stress damage. Curcumin can regulate ADRB2 promoter methylation, affecting ADRB2 protein levels, and in turn, reduce the expression of IL-1β, IL-6, and TNF-α via the JAK2/STAT3 pathway, while alleviating oxidative stress damage through the Nrf2/HO-1 pathway. The blue arrow represents promotion and the red arrow represents inhibition. ADRB2 β2-Adrenergic Receptor, AIS Acute ischemic stroke, MDA Malondialdehyde, ROS ‌Reactive Oxygen Species, SOD Superoxide Dismutase, GSH Glutathione, HO-1 Hemeoxygenase, IL-6 Interleukin-6, IL-1β Interleukin-1β, IL-10 Interleukin-10, TNF-α Tumor Necrosis Factor-α, STAT3 Signal transducer and activator of transcription 3, JAK2 Janus Kinase 2, DNMT1 DNA methyl transferase 1, Nrf2 Transcription factor nuclear factor-erythroid 2-related factor 2, 4-HNE 4-Hydroxynonenal
